MNXR187604: glutamate--tRNA ligase

Reaction: diphosphate + AMP = ATP + GLT-tRNAs + L-glutamate
Not balanced or not checked.
Compounds:
- diphosphate (MNXM11; chebi:33019), HO7P2, charge -3, SMILES [H]OP(=O)([O-])OP(=O)([O-])[O-]
- AMP (MNXM728294; chebi:456215), C10H12N5O7P, charge -2, SMILES NC1=NC=NC2=C1N=CN2[C@@H]1O[C@H](COP(=O)([O-])[O-])[C@@H](O)[C@H]1O
- ATP (MNXM3; chebi:30616), C10H12N5O13P3, charge -4, SMILES NC1=NC=NC2=C1N=CN2[C@@H]1O[C@H](COP(=O)([O-])OP(=O)([O-])OP(=O)([O-])[O-])[C@@H](O)[C@H]1O
- GLT-tRNAs (MNXM525924; seedM:cpd27101), C28H34N11O21P3*, charge -3, SMILES [*]OP(=O)([O-])OC[C@H]1O[C@@H](N2C=CC(N)=NC2=O)[C@H](O)[C@@H]1OP(=O)([O-])OC[C@H]1O[C@@H](N2C=CC(N)=NC2=O)[C@H](O)[C@@H]1OP(=O)([O-])OC[C@H]1O[C@@H](N2C=NC3=C(N)N=CN=C32)[C@H](O)[C@@H]1O
- L-glutamate (MNXM741173; chebi:29985), C5H8NO4, charge -1, SMILES [NH3+][C@@H](CCC(=O)[O-])C(=O)[O-]
EC numbers: 6.1.1.17 (glutamate--tRNA ligase)

The same reaction in each source database:
- ModelSEED rxn47732: ATP + L-Glutamate + GLT-tRNAs = PPi + AMP
